Reaction: H+ + NADPH + O2 + 13-Methyl-tetradecanoic acid <-> H2O + NADP+ + Hydroxylated 13-methyl-tetradecanoic acid (SABIO-RK)

Bacillus licheniformis: unspecific monooxygenase (EC 1.14.14.1), cypE (Q65GU6). Source: Cloning, expression and characterisation of CYP102A7, a self-sufficient P450 monooxygenase from Bacillus licheniformis (PMID 18483737).
  13-Methyl-tetradecanoic acid + H+ + NADPH + O2 => Hydroxylated 13-methyl-tetradecanoic acid + NADP+ + H2O; rate law Michaelis-Menten; recombinant; pH 7.5; concentration(13-Methyl-tetradecanoic acid) 0 to 0.0003 M, concentration(NADPH) 0.00015 M, Kd(13-Methyl-tetradecanoic acid) 5.1e-06 ± 9e-07 M, Km(13-Methyl-tetradecanoic acid) 1.65e-05 ± 2.2e-06 M, concentration(unknown compound) 5e-08 to 1.5e-06 M, kcat 21.07 ± 0.9817 s^-1
Bacillus subtilis: unspecific monooxygenase (EC 1.14.14.1), cypB (O08336). Source: Expression, purification, and characterization of Bacillus subtilis cytochromes P450 CYP102A2 and CYP102A3: flavocytochrome homologues of P450 BM3 from Bacillus megaterium (PMID 15122913).
  NADPH + 13-Methyl-tetradecanoic acid + O2 + H+ => H2O + NADP+ + Hydroxylated 13-methyl-tetradecanoic acid; rate law Hill Cooperativity; recombinant; pH 7.4, 30 °C; Kd(13-Methyl-tetradecanoic acid) 6.51e-05 ± 1.7e-06 M, concentration(unknown compound) 1e-08 to 1e-07 M, concentration(13-Methyl-tetradecanoic acid) 0 to 0.001 M, concentration(NADPH) 0.0002 M, S_half(13-Methyl-tetradecanoic acid) 5.65e-05 ± 1.4e-06 M, kcat 36 ± 1 s^-1
Bacillus subtilis: unspecific monooxygenase (EC 1.14.14.1), cypD (O08394). Source: Expression, purification, and characterization of Bacillus subtilis cytochromes P450 CYP102A2 and CYP102A3: flavocytochrome homologues of P450 BM3 from Bacillus megaterium (PMID 15122913).
  13-Methyl-tetradecanoic acid + NADPH + O2 + H+ => Hydroxylated 13-methyl-tetradecanoic acid + NADP+ + H2O; rate law Hill Cooperativity; recombinant; pH 7.4, 30 °C; concentration(unknown compound) 1e-08 to 1e-07 M, concentration(NADPH) 0.0002 M, concentration(13-Methyl-tetradecanoic acid) 0 to 0.001 M, kcat 64.42 ± 3.583 s^-1, Kd(13-Methyl-tetradecanoic acid) 7.85e-05 ± 4.1e-06 M, S_half(13-Methyl-tetradecanoic acid) 5.78e-05 ± 2.4e-06 M